Organism: Mus musculus
Source: PhosphoSitePlus kinase-substrate dataset
Notation: residue and position, then seven residues on each side, with modifiable residues in lower case

Substrates (3):
- Bad (BCL2-associated agonist of cell death): S170 KGLPRPKsAGtATQM in Bcl-2_BAD (in vitro); S112 ETRsRHssyPAGtEE in Bcl-2_BAD (in vitro); T173 PRPKsAGtATQMRQS in Bcl-2_BAD (in vitro); S96 QGRAAtNsHHGGAGA in Bcl-2_BAD (in vitro); T94 HQQGRAAtNsHHGGA in Bcl-2_BAD (in vitro); S155 GRELRRMsDEFEGsF in Bcl-2_BAD (in vitro); S136 PFRGRsRsAPPNLWA in Bcl-2_BAD (in vitro); S112 ETRsRHssyPAGtEE in Bcl-2_BAD (in vivo, human kinase); S155 GRELRRMsDEFEGsF in Bcl-2_BAD (in vivo, human kinase); S136 PFRGRsRsAPPNLWA in Bcl-2_BAD (in vivo, human kinase)
- Notch1 (notch 1): S2152 GkkARkPsTkGLACG (in vitro, human kinase)
- Notch3 (notch 3): S1673 ARRKREHsTLWFPEG (in vitro)

Kinase: Pim3 (Pim3, proto-oncogene, serine/threonine kinase)
